MNXR155767: UDP-galactose-dependent DGDG synthase(16:1(9Z)/16:0)

Reaction: Digalactosyl-diacylglycerol(16:1(9Z)/16:0) (MNXM1092839) + UDP (MNXM1102128) = 1,2-Diacyl-3-O-galactosyl-sn-glycerol(16:1(9Z)/16:0) (MNXM1093366) + UDP-alpha-D-galactose (MNXM1104754)
Not balanced or not checked.

The same reaction in each source database:
- BiGG DGDGS_HDE_PALM (UDP-galactose-dependent DGDG synthase(16:1(9Z)/16:0)): H+ + UDP C9H11N2O12P2 + Digalactosyl-diacylglycerol(16:1(9Z)/16:0) = UDPgalactose + 1,2-Diacyl-3-O-galactosyl-sn-glycerol(16:1(9Z)/16:0)
- BiGG DGDGS_HDE_PALM_h (UDP-galactose-dependent DGDG synthase(16:1(9Z)/16:0)): H+ + UDP C9H11N2O12P2 + Digalactosyl-diacylglycerol(16:1(9Z)/16:0) = UDPgalactose + 1,2-Diacyl-3-O-galactosyl-sn-glycerol(16:1(9Z)/16:0)
